Selenocysteinyl-tRNA(Sec) biosynthesis in Staphylococcus epidermidis (strain ATCC 12228 / FDA PCI 1200)

Class: Aminoacyl-tRNA biosynthesis

Sub-pathway: L-seryl-tRNA(Sec) from L-serine and tRNA(Sec)
Step 1 of 1: Serine--tRNA ligase, gene serS (SE_0007), UniProt Q8CU95, EC 6.1.1.11
  tRNA(Ser) + L-serine + ATP = L-seryl-tRNA(Ser) + AMP + diphosphate + H(+) [RHEA:12292]
  tRNA(Sec) + L-serine + ATP = L-seryl-tRNA(Sec) + AMP + diphosphate + H(+) [RHEA:42580]
  Location: Cytoplasm
  Function: Catalyzes the attachment of serine to tRNA(Ser). Is also able to aminoacylate tRNA(Sec) with serine, to form the misacylated tRNA L-seryl-tRNA(Sec), which will be further converted into selenocysteinyl-tRNA(Sec).
  Evidence for the pathway: by sequence model
